Ctnna3: innate immunity interactions
Curated in InnateDB. Organism: Mus musculus.

Ctnna3 interacts with Tal1 (physical association; Ctnna3 dna). chromatin immunoprecipitation assay, hematopoietic progenitor cell, hematopoietic cell line, PMID 19346495